Caption: Significantly enriched KEGG pathway “Citrate cycle (TCA cycle)”; (from KEGG database, green rectangles represent proved organism-specific gene product and green frames represent down-regulation and red frames represent up-regulation).
Paper: Transcriptomic Analysis of Drug-Resistance Acinetobacter baumannii under the Stress Condition Caused by Litsea cubeba L. Essential Oil via RNA Sequencing. Yunqiao Yang, et al. Genes (Basel). 2021 Jul;12(7):1003. PMC8307839, F5
Pathway figure: Transcriptomic Analysis of Drug-Resistance Acinetobacter baumannii under the Stress Condition Caused by Litsea cubeba L. Essential Oil via RNA Sequencing
